# (L-Cysteinyl)adenylate
KEGG compound C22385
Also called: L-Cysteinyl-AMP

## Properties
* Formula: C13H19N6O8PS
* Exact mass: 450.0723
* Mol weight: 450.37

## Reactions
* ATP + L-Cysteine <=> Diphosphate + (L-Cysteinyl)adenylate (R12765, EC 6.2.1.69)
* (L-Cysteinyl)adenylate + Peptidyl-carrier protein <=> AMP + L-Cysteinyl-protein (R12766, EC 6.2.1.69)

## Cross-references
* PubChem: 497619745
